MNXR207108: reaction in the MetaNetX namespace

Reaction: ubiquinol-10 (MNXM1108515) + acryloyl-CoA (MNXM1364005) = propanoyl-CoA (MNXM1364266) + ubiquinone-10 (MNXM1364539)
Mass and charge balanced.

The same reaction in each source database:
- VMH r0683: Propanoyl-CoA + ubiquinone-10 => Ubiquinol-10 + acryloyl-CoA(4-)
